OR7C1 (Homo sapiens): relations recorded in Comparative Toxicogenomics Database
Pathway Commons computed the links between genes from records about chemicals. Many just mean that two genes share a chemical or a treatment in the cited papers.

OR7C1 is affected by CGP 52608 [PMID 28238834]; benzo[a]pyrene [PMID 27901495]; crocidolite asbestos [PMID 17331233]; niclosamide [PMID 36318118].
OR7C1 is in a complex with RORA.